ANGPT2 (angiopoietin 2)
Signalling relations curated in SPIKE. Organism: Homo sapiens.

Upstream: FOXO1 regulates (effect not stated) ANGPT2 by transcription regulation [Potente 2005, PMID 16100571]